MNXR204998: reaction in the MetaNetX namespace

Reaction: diphosphate (MNXM11) + 3-decaprenyl-4-hydroxybenzoate (MNXM1555830) = all-trans-decaprenyl diphosphate (MNXM1371339) + 4-hydroxybenzoate (MNXM164)
Mass and charge balanced.
Compounds:
- diphosphate (MNXM11; chebi:33019), HO7P2, charge -3, SMILES [H]OP(=O)([O-])OP(=O)([O-])[O-]
- 3-decaprenyl-4-hydroxybenzoate (MNXM1555830; hmdb:HMDB0304119), C57H85O3, charge -1, SMILES CC(C)=CCCC(C)=CCCC(C)=CCCC(C)=CCCC(C)=CCCC(C)=CCCC(C)=CCCC(C)=CCCC(C)=CCCC(C)=CCC1=CC(C(=O)[O-])=CC=C1O
- all-trans-decaprenyl diphosphate (MNXM1371339; chebi:60721), C50H81O7P2, charge -3, SMILES CC(C)=CCC/C(C)=C/CC/C(C)=C/CC/C(C)=C/CC/C(C)=C/CC/C(C)=C/CC/C(C)=C/CC/C(C)=C/CC/C(C)=C/CC/C(C)=C/COP(=O)([O-])OP(=O)([O-])[O-]
- 4-hydroxybenzoate (MNXM164; chebi:17879), C7H5O3, charge -1, SMILES O=C([O-])C1=CC=C(O)C=C1

The same reaction in each source database:
- VMH HBZOPT10m: 4-hydroxybenzoate + all trans Decaprenyl diphosphate => 3-Decaprenyl-4-hydroxybenzoate + Diphosphate
